PCGF2
Organism: Homo sapiens
Identifier: P35227
Protein name: Polycomb group RING finger protein 2

Regulation collected from pathway and interaction resources:
AKT1 (RAC-alpha serine/threonine-protein kinase) acts on PCGF2 [HINT, PhosphoSite; PMID 33664452, 34941261]
BIRC6+RPS27A complex activates PCGF2 [SIGNOR; PMID 34199813]
BIRC6+UBA52 complex activates PCGF2 [SIGNOR; PMID 34199813]
BIRC6+UBB complex activates PCGF2 [SIGNOR; PMID 34199813]
BIRC6+UBC complex activates PCGF2 [SIGNOR; PMID 34199813]
RPS27A+UBE2A complex activates PCGF2 [SIGNOR; PMID 34199813]
RPS27A+UBE2B complex activates PCGF2 [SIGNOR; PMID 34199813]
RPS27A+UBE2C complex activates PCGF2 [SIGNOR; PMID 34199813]
RPS27A+UBE2D1 complex activates PCGF2 [SIGNOR; PMID 34199813]
RPS27A+UBE2D2 complex activates PCGF2 [SIGNOR; PMID 34199813]
RPS27A+UBE2D3 complex activates PCGF2 [SIGNOR; PMID 34199813]
RPS27A+UBE2D4 complex activates PCGF2 [SIGNOR; PMID 34199813]
RPS27A+UBE2E1 complex activates PCGF2 [SIGNOR; PMID 34199813]
RPS27A+UBE2E2 complex activates PCGF2 [SIGNOR; PMID 34199813]
RPS27A+UBE2E3 complex activates PCGF2 [SIGNOR; PMID 34199813]
RPS27A+UBE2G1 complex activates PCGF2 [SIGNOR; PMID 34199813]
RPS27A+UBE2G2 complex activates PCGF2 [SIGNOR; PMID 34199813]
RPS27A+UBE2H complex activates PCGF2 [SIGNOR; PMID 34199813]
RPS27A+UBE2I complex activates PCGF2 [SIGNOR; PMID 34199813]
RPS27A+UBE2J1 complex activates PCGF2 [SIGNOR; PMID 34199813]
RPS27A+UBE2J2 complex activates PCGF2 [SIGNOR; PMID 34199813]
RPS27A+UBE2K complex activates PCGF2 [SIGNOR; PMID 34199813]
RPS27A+UBE2L3 complex activates PCGF2 [SIGNOR; PMID 34199813]
RPS27A+UBE2L5 complex activates PCGF2 [SIGNOR; PMID 34199813]
RPS27A+UBE2L6 complex activates PCGF2 [SIGNOR; PMID 34199813]
RPS27A+UBE2M complex activates PCGF2 [SIGNOR; PMID 34199813]
RPS27A+UBE2N complex activates PCGF2 [SIGNOR; PMID 34199813]
RPS27A+UBE2NL complex activates PCGF2 [SIGNOR; PMID 34199813]
RPS27A+UBE2Q1 complex activates PCGF2 [SIGNOR; PMID 34199813]
RPS27A+UBE2Q2 complex activates PCGF2 [SIGNOR; PMID 34199813]
RPS27A+UBE2R2 complex activates PCGF2 [SIGNOR; PMID 34199813]
RPS27A+UBE2S complex activates PCGF2 [SIGNOR; PMID 34199813]
RPS27A+UBE2T complex activates PCGF2 [SIGNOR; PMID 34199813]
RPS27A+UBE2U complex activates PCGF2 [SIGNOR; PMID 34199813]
RPS27A+UBE2V1 complex activates PCGF2 [SIGNOR; PMID 34199813]
RPS27A+UBE2V2 complex activates PCGF2 [SIGNOR; PMID 34199813]
RPS27A+UBE2W complex activates PCGF2 [SIGNOR; PMID 34199813]
RPS27A+UBE2Z complex activates PCGF2 [SIGNOR; PMID 34199813]
UBA52+UBE2A complex activates PCGF2 [SIGNOR; PMID 34199813]
UBA52+UBE2B complex activates PCGF2 [SIGNOR; PMID 34199813]
UBA52+UBE2C complex activates PCGF2 [SIGNOR; PMID 34199813]
UBA52+UBE2D1 complex activates PCGF2 [SIGNOR; PMID 34199813]
UBA52+UBE2D2 complex activates PCGF2 [SIGNOR; PMID 34199813]
UBA52+UBE2D3 complex activates PCGF2 [SIGNOR; PMID 34199813]
UBA52+UBE2D4 complex activates PCGF2 [SIGNOR; PMID 34199813]
UBA52+UBE2E1 complex activates PCGF2 [SIGNOR; PMID 34199813]
UBA52+UBE2E2 complex activates PCGF2 [SIGNOR; PMID 34199813]
UBA52+UBE2E3 complex activates PCGF2 [SIGNOR; PMID 34199813]
UBA52+UBE2G1 complex activates PCGF2 [SIGNOR; PMID 34199813]
UBA52+UBE2G2 complex activates PCGF2 [SIGNOR; PMID 34199813]
UBA52+UBE2H complex activates PCGF2 [SIGNOR; PMID 34199813]
UBA52+UBE2I complex activates PCGF2 [SIGNOR; PMID 34199813]
UBA52+UBE2J1 complex activates PCGF2 [SIGNOR; PMID 34199813]
UBA52+UBE2J2 complex activates PCGF2 [SIGNOR; PMID 34199813]
UBA52+UBE2K complex activates PCGF2 [SIGNOR; PMID 34199813]
UBA52+UBE2L3 complex activates PCGF2 [SIGNOR; PMID 34199813]
UBA52+UBE2L5 complex activates PCGF2 [SIGNOR; PMID 34199813]
UBA52+UBE2L6 complex activates PCGF2 [SIGNOR; PMID 34199813]
UBA52+UBE2M complex activates PCGF2 [SIGNOR; PMID 34199813]
UBA52+UBE2N complex activates PCGF2 [SIGNOR; PMID 34199813]
UBA52+UBE2NL complex activates PCGF2 [SIGNOR; PMID 34199813]
UBA52+UBE2Q1 complex activates PCGF2 [SIGNOR; PMID 34199813]
UBA52+UBE2Q2 complex activates PCGF2 [SIGNOR; PMID 34199813]
UBA52+UBE2R2 complex activates PCGF2 [SIGNOR; PMID 34199813]
UBA52+UBE2S complex activates PCGF2 [SIGNOR; PMID 34199813]
UBA52+UBE2T complex activates PCGF2 [SIGNOR; PMID 34199813]
UBA52+UBE2U complex activates PCGF2 [SIGNOR; PMID 34199813]
UBA52+UBE2V1 complex activates PCGF2 [SIGNOR; PMID 34199813]
UBA52+UBE2V2 complex activates PCGF2 [SIGNOR; PMID 34199813]
UBA52+UBE2W complex activates PCGF2 [SIGNOR; PMID 34199813]
UBA52+UBE2Z complex activates PCGF2 [SIGNOR; PMID 34199813]
UBB+UBE2A complex activates PCGF2 [SIGNOR; PMID 34199813]
UBB+UBE2B complex activates PCGF2 [SIGNOR; PMID 34199813]
UBB+UBE2C complex activates PCGF2 [SIGNOR; PMID 34199813]
UBB+UBE2D1 complex activates PCGF2 [SIGNOR; PMID 34199813]
UBB+UBE2D2 complex activates PCGF2 [SIGNOR; PMID 34199813]
UBB+UBE2D3 complex activates PCGF2 [SIGNOR; PMID 34199813]
UBB+UBE2D4 complex activates PCGF2 [SIGNOR; PMID 34199813]
UBB+UBE2E1 complex activates PCGF2 [SIGNOR; PMID 34199813]
UBB+UBE2E2 complex activates PCGF2 [SIGNOR; PMID 34199813]
UBB+UBE2E3 complex activates PCGF2 [SIGNOR; PMID 34199813]
UBB+UBE2G1 complex activates PCGF2 [SIGNOR; PMID 34199813]
UBB+UBE2G2 complex activates PCGF2 [SIGNOR; PMID 34199813]
UBB+UBE2H complex activates PCGF2 [SIGNOR; PMID 34199813]
UBB+UBE2I complex activates PCGF2 [SIGNOR; PMID 34199813]
UBB+UBE2J1 complex activates PCGF2 [SIGNOR; PMID 34199813]
UBB+UBE2J2 complex activates PCGF2 [SIGNOR; PMID 34199813]
UBB+UBE2K complex activates PCGF2 [SIGNOR; PMID 34199813]
UBB+UBE2L3 complex activates PCGF2 [SIGNOR; PMID 34199813]
UBB+UBE2L5 complex activates PCGF2 [SIGNOR; PMID 34199813]
UBB+UBE2L6 complex activates PCGF2 [SIGNOR; PMID 34199813]
UBB+UBE2M complex activates PCGF2 [SIGNOR; PMID 34199813]
UBB+UBE2N complex activates PCGF2 [SIGNOR; PMID 34199813]
UBB+UBE2NL complex activates PCGF2 [SIGNOR; PMID 34199813]
UBB+UBE2Q1 complex activates PCGF2 [SIGNOR; PMID 34199813]
UBB+UBE2Q2 complex activates PCGF2 [SIGNOR; PMID 34199813]
UBB+UBE2R2 complex activates PCGF2 [SIGNOR; PMID 34199813]
UBB+UBE2S complex activates PCGF2 [SIGNOR; PMID 34199813]
UBB+UBE2T complex activates PCGF2 [SIGNOR; PMID 34199813]
UBB+UBE2U complex activates PCGF2 [SIGNOR; PMID 34199813]
UBB+UBE2V1 complex activates PCGF2 [SIGNOR; PMID 34199813]
UBB+UBE2V2 complex activates PCGF2 [SIGNOR; PMID 34199813]
UBB+UBE2W complex activates PCGF2 [SIGNOR; PMID 34199813]
UBB+UBE2Z complex activates PCGF2 [SIGNOR; PMID 34199813]
UBC+UBE2A complex activates PCGF2 [SIGNOR; PMID 34199813]
UBC+UBE2B complex activates PCGF2 [SIGNOR; PMID 34199813]
UBC+UBE2C complex activates PCGF2 [SIGNOR; PMID 34199813]
UBC+UBE2D1 complex activates PCGF2 [SIGNOR; PMID 34199813]
UBC+UBE2D2 complex activates PCGF2 [SIGNOR; PMID 34199813]
UBC+UBE2D3 complex activates PCGF2 [SIGNOR; PMID 34199813]
UBC+UBE2D4 complex activates PCGF2 [SIGNOR; PMID 34199813]
UBC+UBE2E1 complex activates PCGF2 [SIGNOR; PMID 34199813]
UBC+UBE2E2 complex activates PCGF2 [SIGNOR; PMID 34199813]
UBC+UBE2E3 complex activates PCGF2 [SIGNOR; PMID 34199813]
UBC+UBE2G1 complex activates PCGF2 [SIGNOR; PMID 34199813]
UBC+UBE2G2 complex activates PCGF2 [SIGNOR; PMID 34199813]
UBC+UBE2H complex activates PCGF2 [SIGNOR; PMID 34199813]
UBC+UBE2I complex activates PCGF2 [SIGNOR; PMID 34199813]
UBC+UBE2J1 complex activates PCGF2 [SIGNOR; PMID 34199813]
UBC+UBE2J2 complex activates PCGF2 [SIGNOR; PMID 34199813]
UBC+UBE2K complex activates PCGF2 [SIGNOR; PMID 34199813]
UBC+UBE2L3 complex activates PCGF2 [SIGNOR; PMID 34199813]
UBC+UBE2L5 complex activates PCGF2 [SIGNOR; PMID 34199813]
UBC+UBE2L6 complex activates PCGF2 [SIGNOR; PMID 34199813]
UBC+UBE2M complex activates PCGF2 [SIGNOR; PMID 34199813]
UBC+UBE2N complex activates PCGF2 [SIGNOR; PMID 34199813]
UBC+UBE2NL complex activates PCGF2 [SIGNOR; PMID 34199813]
UBC+UBE2Q1 complex activates PCGF2 [SIGNOR; PMID 34199813]
UBC+UBE2Q2 complex activates PCGF2 [SIGNOR; PMID 34199813]
UBC+UBE2R2 complex activates PCGF2 [SIGNOR; PMID 34199813]
UBC+UBE2S complex activates PCGF2 [SIGNOR; PMID 34199813]
UBC+UBE2T complex activates PCGF2 [SIGNOR; PMID 34199813]
UBC+UBE2U complex activates PCGF2 [SIGNOR; PMID 34199813]
UBC+UBE2V1 complex activates PCGF2 [SIGNOR; PMID 34199813]
UBC+UBE2V2 complex activates PCGF2 [SIGNOR; PMID 34199813]
UBC+UBE2W complex activates PCGF2 [SIGNOR; PMID 34199813]
UBC+UBE2Z complex activates PCGF2 [SIGNOR; PMID 34199813]
Phosphorylation at Thr334 by AKT1 [PhosphoSite]
Binding partners, no direction known: CBX6 [HINT, IntAct; PMID 21282530, 33961781]; CBX7 [HINT, IntAct; PMID 19636380, 21282530, 33961781]; CBX8 [HINT, IntAct; PMID 19636380, 21282530, 33961781]; CCND2 [DOMINO, HPRD, Lit-BM-17, SPIKE; PMID 16182291]; LMNA [HPRD, Lit-BM-17; PMID 16248985]; PHC1 [HINT, IntAct, Lit-BM-17; PMID 23523425, 33961781, 32296183, 19636380, 20601937, 22325352, 27705803]; PHC2 [HINT, IntAct; PMID 19636380, 31093962, 33961781, 25416956]; RING1 [HINT, HuRI, IntAct, Lit-BM-17; PMID 19636380, 33961781, 22493164, 32296183, 17936708, 20601937, 22325352, 27705803]; RNF2 [BioGRID, HINT, HPRD, HuRI, InnateDB, IntAct, Lit-BM-17; PMID 22844243, 12183370, 17936708, 19636380, 26151332, 31093962, 33961781, 24457600, 22493164, 32296183, 20601937, 22325352, 27705803]

Intercellular roles and location: intracellular, transmembrane